Bmp4 (MGI:MGI:88180)
Organism: Mus musculus, Metazoa
Type: Gene Ontology causal activity model

Annotated activities:
- Bmp4 has BMP receptor binding [sequence orthology: PMID 7811286]
- Bmp4 has cytokine activity [sequence orthology: GO_REF:0000008]
- Bmp4 has heparin binding [direct assay: PMID 15381701]
- Bmp4 acts causally upstream of or within positive regulation of protein phosphorylation [mutant phenotype: PMID 18692041]
- Bmp4 acts causally upstream of or within pituitary gland development (results in development of Rathke's pouch) [mutant phenotype: PMID 9806931]
- Bmp4 acts causally upstream of or within epithelial tube branching involved in lung morphogenesis [sequence orthology: PMID 8674409]
- Bmp4 acts causally upstream of or within telencephalon development [sequence orthology: PMID 9187146]
- Bmp4 acts causally upstream of or within positive regulation of transcription by RNA polymerase II (input Msx2) [direct assay: PMID 8104708, PMID 9477322]
- Bmp4 acts causally upstream of or within vasculature development [mutant phenotype: PMID 17881493]
- Bmp4 acts causally upstream of or within regulation of morphogenesis of a branching structure [mutant phenotype: PMID 11401393]
- Bmp4 acts causally upstream of or within smooth muscle cell differentiation (occurs in metanephros; results in acquisition of features of smooth muscle cell) [direct assay: PMID 16546160]
- Bmp4 acts causally upstream of or within blood vessel development [direct assay: PMID 17881493]
- Bmp4 acts causally upstream of or within negative regulation of transcription by RNA polymerase II (input Pax1) [direct assay: PMID 9585504]
- Bmp4 acts causally upstream of or within positive regulation of transcription by RNA polymerase II [direct assay, sequence orthology: PMID 10391928, PMID 9187146]
- Bmp4 acts causally upstream of or within embryonic skeletal system morphogenesis [mutant phenotype: PMID 16712836]
- Bmp4 acts causally upstream of or within positive regulation of transcription by RNA polymerase II (input Hamp) [direct assay: PMID 18997172]
- Bmp4 acts causally upstream of or within regulation of protein import into nucleus [sequence orthology: PMID 22529382]
- Bmp4 acts causally upstream of or within camera-type eye morphogenesis [mutant phenotype: PMID 9268572]
- Bmp4 acts causally upstream of or within positive regulation of transcription by RNA polymerase II (input Msx1) [direct assay: PMID 8104708, PMID 8769660]
- Bmp4 acts causally upstream of or within embryonic skeletal system development (results in development of cervical vertebra) [mutant phenotype: PMID 16712836]
- Bmp4 acts causally upstream of or within cellular response to growth factor stimulus [direct assay: PMID 7848824]
- Bmp4 acts causally upstream of or within post-embryonic development [mutant phenotype: PMID 9268572]
- Bmp4 acts causally upstream of or within BMP signaling pathway (occurs in smooth muscle cell) [direct assay: PMID 17472960]
- Bmp4 acts causally upstream of or within negative regulation of myoblast differentiation [sequence orthology: GO_REF:0000008]
- Bmp4 acts causally upstream of or within lens induction in camera-type eye [mutant phenotype: PMID 9851982]
- Bmp4 acts causally upstream of or within regulation of gene expression (input Bmp2) [mutant phenotype: PMID 11436557]
- Bmp4 acts causally upstream of or within mesodermal cell differentiation [direct assay: PMID 7799920]
- Bmp4 acts causally upstream of or within germ cell development (occurs in embryo; results in development of germ cell) [mutant phenotype: PMID 15289457]
- Bmp4 acts causally upstream of or within inner ear receptor cell differentiation (occurs in cochlea; results in acquisition of features of cochlear outer hair cell) [genetic interaction: PMID 17555714]
- Bmp4 acts causally upstream of or within lung development (results in development of lung) [mutant phenotype: PMID 16414041]
- Bmp4 acts causally upstream of or within cranial suture morphogenesis [direct assay: PMID 9477322]
- Bmp4 acts causally upstream of or within lung morphogenesis [sequence orthology: PMID 8674409]
- Bmp4 acts causally upstream of or within anterior/posterior axis specification (occurs in hindlimb) [genetic interaction: PMID 10964473]
- Bmp4 acts causally upstream of or within angiogenesis [mutant phenotype: PMID 15070745]
- Bmp4 acts causally upstream of or within skeletal system development (results in development of upper jaw alveolar sulcus) [direct assay: PMID 14654219]
- Bmp4 acts causally upstream of or within prostate gland morphogenesis [mutant phenotype: PMID 9268572]
- Bmp4 acts causally upstream of or within renal system process [mutant phenotype: PMID 9268572]
- Bmp4 acts causally upstream of or within positive regulation of transcription by RNA polymerase II (input Id3) [direct assay: PMID 18692041]
- Bmp4 acts causally upstream of or within regulation of smooth muscle cell differentiation [direct assay: PMID 17881493]
- Bmp4 acts causally upstream of or within endoderm development (occurs in extraembryonic endoderm) [direct assay: PMID 24835669]
- Bmp4 acts causally upstream of or within ureteric bud development (results in development of ureteric bud) [direct assay: PMID 12631064]
- Bmp4 acts causally upstream of or within positive regulation of protein binding [sequence orthology: PMID 23610558]
- Bmp4 acts causally upstream of or within heart development (results in development of outflow tract) [mutant phenotype: PMID 15070745]
- Bmp4 acts causally upstream of or within positive regulation of cartilage development [sequence orthology: PMID 3201241]
- Bmp4 acts causally upstream of or within positive regulation of gene expression [mutant phenotype: PMID 18622394]
- Bmp4 acts causally upstream of or within branching involved in ureteric bud morphogenesis [genetic interaction: PMID 17522159]
- Bmp4 acts causally upstream of or within camera-type eye development (results in development of retina) [genetic interaction: PMID 14681194]
- Bmp4 acts causally upstream of or within positive regulation of transcription by RNA polymerase II (input Id2) [direct assay: PMID 18692041]
- Bmp4 acts causally upstream of or within regulation of smooth muscle cell proliferation [direct assay: PMID 15800000]
- Bmp4 acts causally upstream of or within smooth muscle cell differentiation (occurs in metanephros; results in acquisition of features of pericyte) [direct assay: PMID 16546160]
- Bmp4 acts causally upstream of or within negative regulation of cell population proliferation [genetic interaction, sequence orthology: PMID 18028901, PMID 9187146]
- Bmp4 acts causally upstream of or within telencephalon regionalization [genetic interaction: PMID 11719201]
- Bmp4 acts causally upstream of or within positive regulation of transcription by RNA polymerase II (input Ptch1) [genetic interaction: PMID 10340755]
- Bmp4 acts causally upstream of or within negative regulation of transcription by RNA polymerase II [sequence orthology: PMID 9187146]
- Bmp4 acts causally upstream of or within heart development (results in development of atrioventricular endocardial cushion) [mutant phenotype: PMID 12975322]
- Bmp4 acts causally upstream of or within negative regulation of prostatic bud formation [direct assay, mutant phenotype: PMID 11401393, PMID 18393306]
- Bmp4 acts causally upstream of or within neuron fate commitment (results in commitment to peripheral nervous system neuron) [mutant phenotype: PMID 17698011]
- Bmp4 acts causally upstream of or within osteoblast differentiation [direct assay: PMID 15381701]
- Bmp4 acts causally upstream of or within trachea formation [mutant phenotype: PMID 18692041]
- Bmp4 acts causally upstream of or within epithelial cell proliferation involved in lung morphogenesis [sequence orthology: PMID 8674409]
- Bmp4 acts causally upstream of or within erythrocyte differentiation [direct assay: PMID 15591122]
- Bmp4 acts causally upstream of or within positive regulation of neuron differentiation [direct assay: PMID 9786991]
- Bmp4 acts causally upstream of or within negative regulation of striated muscle tissue development [sequence orthology: GO_REF:0000008]
- Bmp4 acts causally upstream of or within embryonic limb morphogenesis [genetic interaction: PMID 9664686]
- Bmp4 acts causally upstream of or within cell fate commitment [direct assay: PMID 12421925]
- Bmp4 acts causally upstream of or within positive regulation of transcription by RNA polymerase II (input Bmp4) [direct assay, genetic interaction: PMID 8104708, PMID 8898217]
- Bmp4 acts causally upstream of or within embryonic hindlimb morphogenesis (results in morphogenesis of hindlimb) [genetic interaction: PMID 10964473]
- Bmp4 acts causally upstream of or within forebrain development (results in development of telencephalon lateral wall) [genetic interaction: PMID 14681194]
- Bmp4 acts causally upstream of or within negative regulation of epithelial cell proliferation [mutant phenotype: PMID 11401393]
- Bmp4 acts causally upstream of or within negative regulation of branching involved in ureteric bud morphogenesis [genetic interaction: PMID 21281623]
- Bmp4 acts causally upstream of or within specification of animal organ position [mutant phenotype: PMID 17071745]
- Bmp4 acts causally upstream of or within regulation of cell differentiation [genetic interaction: PMID 15525533]
- Bmp4 acts causally upstream of or within hematopoietic progenitor cell differentiation [direct assay: PMID 7799920]
- Bmp4 acts causally upstream of or within lung alveolus development [sequence orthology: PMID 8674409]
- Bmp4 acts causally upstream of or within metanephros development (results in development of metanephros) [direct assay: PMID 12631064]
- Bmp4 acts causally upstream of or within embryonic digit morphogenesis [genetic interaction: PMID 9268572]
- Bmp4 acts causally upstream of or within positive regulation of transcription by RNA polymerase II (input Ccnd1) [direct assay: PMID 18692041]
- Bmp4 acts causally upstream of or within forebrain development [mutant phenotype: PMID 9268572]
- Bmp4 acts causally upstream of or within neural tube closure [direct assay: PMID 19850029]
- Bmp4 acts causally upstream of or within positive regulation of bone mineralization [sequence orthology: GO_REF:0000008]
- Bmp4 acts causally upstream of or within positive regulation of transcription by RNA polymerase II (input Id1) [direct assay: PMID 18692041]
- Bmp4 acts causally upstream of or within odontogenesis of dentin-containing tooth [genetic interaction: PMID 16179481]
- Bmp4 acts causally upstream of or within positive regulation of transcription by RNA polymerase II (input Tshz3) [direct assay: PMID 18776146]
- Bmp4 acts causally upstream of or within positive regulation of programmed cell death [sequence orthology: PMID 8674409]
- Bmp4 acts causally upstream of or within positive regulation of ERK1 and ERK2 cascade [direct assay: PMID 18692041]
- Bmp4 acts causally upstream of or within bone development [direct assay: PMID 8358941]
- Bmp4 acts causally upstream of or within epithelial-mesenchymal cell signaling [direct assay: PMID 8104708]
- Bmp4 acts causally upstream of or within mammary gland formation (results in formation of anatomical entity embryo) [mutant phenotype: PMID 17071745]
- Bmp4 acts causally upstream of or within mesodermal cell fate determination [mutant phenotype: PMID 7657163]
- Bmp4 acts causally upstream of or within positive regulation of cell population proliferation [mutant phenotype: PMID 18692041]
- Bmp4 acts causally upstream of or within regulation of branching involved in prostate gland morphogenesis [mutant phenotype: PMID 15772937]
- Bmp4 acts causally upstream of or within anatomical structure formation involved in morphogenesis (results in formation of anatomical entity esophagus) [genetic interaction: PMID 16916379]
- Bmp4 acts causally upstream of or within skeletal system development (results in development of 1st branchial arch mandibular component endoderm) [mutant phenotype: PMID 15936012]
- Bmp4 acts causally upstream of or within ureteric bud development [sequence orthology: GO_REF:0000008]
- Bmp4 acts causally upstream of or within positive regulation of apoptotic process [sequence orthology: PMID 9187146]
- Bmp4 acts causally upstream of or within regulation of gene expression (input Shh) [direct assay: PMID 10704389]
- Bmp4 acts causally upstream of or within skeletal system development (results in development of 1st branchial arch mandibular component ectoderm) [mutant phenotype: PMID 15936012]
- Bmp4 acts causally upstream of or within organ induction [mutant phenotype: PMID 9806931]
- Bmp4 acts causally upstream of or within ureteric bud development (results in development of ureter) [mutant phenotype: PMID 12631064]
- Bmp4 acts causally upstream of or within trachea development (results in development of trachea) [sequence orthology: PMID 8674409]
- Bmp4 acts causally upstream of or within bronchus development [sequence orthology: PMID 8674409]
- Bmp4 acts causally upstream of or within embryonic morphogenesis [mutant phenotype: PMID 15716346]
- Bmp4 acts causally upstream of or within dorsal/ventral neural tube patterning (occurs in neural tube) [direct assay: PMID 15218525]
- Bmp4 acts causally upstream of or within camera-type eye development (results in development of lens) [genetic interaction: PMID 14681194]
- Bmp4 acts causally upstream of or within mesoderm formation [direct assay: PMID 18462699]
- Bmp4 acts causally upstream of or within negative regulation of chondrocyte differentiation (occurs in future arm mesenchyme) [direct assay: PMID 17481601]
- Bmp4 acts causally upstream of or within positive regulation of ossification [sequence orthology: GO_REF:0000008]
- Bmp4 acts causally upstream of or within positive regulation of transcription by RNA polymerase II (input Lef1) [direct assay: PMID 8898217]
- Bmp4 acts causally upstream of or within BMP signaling pathway [genetic interaction: PMID 15975920]
- Bmp4 acts causally upstream of or within positive regulation of transcription by RNA polymerase II (input Egr1) [direct assay: PMID 8104708]
- Bmp4 acts causally upstream of or within positive regulation of osteoblast differentiation [sequence orthology: GO_REF:0000008]
- Bmp4 acts causally upstream of or within bud elongation involved in lung branching [direct assay: PMID 18367557]
- Bmp4 acts causally upstream of or within bud dilation involved in lung branching [sequence orthology: PMID 8674409]
- Bmp4 acts causally upstream of or within branching involved in prostate gland morphogenesis [mutant phenotype: PMID 11401393]
- Bmp4 acts causally upstream of or within negative regulation of gene expression [direct assay: PMID 11493558]
- Bmp4 acts causally upstream of or within positive regulation of cell differentiation (occurs in lower jaw incisor epithelium) [direct assay: PMID 15525533]
- Bmp4 acts causally upstream of or within regulation of cartilage development [direct assay: PMID 20501701]
- Bmp4 acts causally upstream of or within embryonic cranial skeleton morphogenesis [mutant phenotype: PMID 9268572]
- Bmp4 acts causally upstream of or within kidney development [mutant phenotype: PMID 9268572]
- Bmp4 acts causally upstream of or within anatomical structure formation involved in morphogenesis (results in formation of anatomical entity trachea) [genetic interaction: PMID 16916379]
- Bmp4 acts causally upstream of or within camera-type eye development [mutant phenotype: PMID 9268572]
- Bmp4 acts causally upstream of or within regulation of odontogenesis of dentin-containing tooth [genetic interaction: PMID 9244299]
- Bmp4 acts causally upstream of or within anatomical structure development (results in development of 1st branchial arch mandibular component) [genetic interaction: PMID 14681194]
- Bmp4 acts causally upstream of or within epithelium development (results in development of tooth) [direct assay: PMID 8898217]
- Bmp4 acts causally upstream of or within embryonic skeletal joint morphogenesis [mutant phenotype: PMID 9664686]
- Bmp4 has protein binding; input Rgma [physical interaction: PMID 15975920]
- Bmp4 has protein binding; input Twsg1 [physical interaction: PMID 15381701]
- Bmp4 has protein binding; input Bmper [physical interaction: PMID 12897139]
- Bmp4 has protein binding; input Chrdl2 [physical interaction: PMID 14660436]
- Bmp4 has protein binding [physical interaction: PMID 14623234]
- Bmp4 has protein binding; input Htra1 [physical interaction: PMID 14973287]
Other statements:
- Bmp4 (located in extracellular region) [direct assay: PMID 17481601]
- Bmp4 (located in extracellular region) [direct assay: PMID 8358941]